# SNARE complex (Stx6, Stx7, Vamp7, Vti1b)
Organism: Mus musculus
Source: CORUM 5.0

Subunits:
Stx6
Stx7
Vamp7
Vti1b